Text mining of the figure suggests these Homo sapiens genes: CYP2E1, PRRT2, PRKCA, PRKCB, PRKCD, PRKCE, PRKCG, PRKCH, PRKCI, PRKCQ, PRKCZ, PRKD3, MAPK8, MAPK9, MAPK10, MAP2K1, MAP2K2, SP1, PSG1, DAND5, GABPA, NFE2L2

Caption: Schematic representation of CYP2E1-mediated ROS production by ethanol, followed by activation of PKCζ/JNK/SP1 pathway for the expression of CYP2E1 (red). Inhibitors that inhibit specific pathway of CYP2E1 expression are presented in blue. ARE, anti-oxidant response element; Nrf2, nuclear factor-E2-related factor 2; SMAF, small molecule activation factor
Paper: Regulation of cytochrome P450 2e1 expression by ethanol: role of oxidative stress-mediated pkc/jnk/sp1 pathway. M Jin, et al. Cell Death Dis. 2013 Mar;4(3):e554. PMC3615729, F7
Pathway figure: CYP2E1-mediated ROS production by ethanol, followed by activation of PKCζ/JNK/SP1 pathway for the expression of CYP2E1 (red)
